EC 2.1.1.341: vanillate/3-O-methylgallate O-demethylase

Class: Transferases (EC 2.-.-.-) > Transferring one-carbon groups (EC 2.1.-.-) > Methyltransferases (EC 2.1.1.-)
Reaction catalysed:
- vanillate + (6S)-5,6,7,8-tetrahydrofolate = (6S)-5-methyl-5,6,7,8-tetrahydrofolate + 3,4-dihydroxybenzoate
- 3-O-methylgallate + (6S)-5,6,7,8-tetrahydrofolate = 3,4,5-trihydroxybenzoate + (6S)-5-methyl-5,6,7,8-tetrahydrofolate
Rhea reactions: vanillate + (6S)-5,6,7,8-tetrahydrofolate = (6S)-5-methyl-5,6,7,8-tetrahydrofolate + 3,4-dihydroxybenzoate (RHEA:52276); 3-O-methylgallate + (6S)-5,6,7,8-tetrahydrofolate = 3,4,5-trihydroxybenzoate + (6S)-5-methyl-5,6,7,8-tetrahydrofolate (RHEA:52280)
Comments:
- The enzyme, characterized from the bacterium Sphingomonas sp. SYK6, is involved in the degradation of lignin.
- The enzyme has similar activities with vanillate and 3-O-methylgallate.
Pathways recorded on its proteins:
- Secondary metabolite metabolism; lignin degradation (1)

Swiss-Prot proteins (1 in 1 organisms):
- Sphingobium sp. (strain NBRC 103272 / SYK-6): ligM (G2IQS7)
